Organism: Homo sapiens
Category: Metabolite Pathway / Metabolic

Description:
Perflutren, a diagnostic drug that is intended to be used for contrast enhancement during the indicated echocardiographic procedures, comprised of lipid-coated microspheres filled with octafluoropropane (OFP) gas. It provide contrast enhancement of the endocardial borders during echocardiography. The perflutren lipid microspheres exhibit lower acoustic impedance than blood and enhance the intrinsic backscatter of blood. Perflutren is comprised of gas-filled microspheres that are injected or infused into the body. When exposed to ultrasound waves, the microspheres resonate and "echo" strong signals back to the ultrasound machine. The difference in density between the gas-filled bubbles and the blood around them creates an increased level of contrast visible in the resulting ultrasound image. During echocardiography, activated Perflutren enhances images of the inner edges or borders of the heart, producing an improved image that may enable physicians to better diagnose patients.

Compounds and other labels in the diagram:
Perflutren

References:
PMID 29126136

Pathway: Perflutren Metabolism (SMP0126933, PW128548)